Organism: Homo sapiens

Regulation collected from pathway and interaction resources:
- CEBPB (CCAAT/enhancer-binding protein beta) activates [this gene product] [SPIKE, Wang; PMID 9442384]
- Signalling regulators without a cited paper, each activates [this gene product]: FOS, JUN, STAT3 [Wang]
- Signalling regulators without a cited paper, each inhibits [this gene product]: PAK5, VIPR2 [Wang]
- FOSB+JUN complex represses transcription of [this gene product] [ExTRI, TRRUST; PMID 15114678, 9442384]
- FOSB+JUNB complex represses transcription of [this gene product] [ExTRI, TRRUST; PMID 15114678, 9442384]
- FOSB+JUND complex represses transcription of [this gene product] [ExTRI, TRRUST; PMID 15114678, 9442384]
- FOSL1+JUN complex represses transcription of [this gene product] [ExTRI, TRRUST; PMID 15114678, 9442384]
- FOSL1+JUNB complex represses transcription of [this gene product] [ExTRI, TRRUST; PMID 15114678, 9442384]
- FOSL1+JUND complex represses transcription of [this gene product] [ExTRI, TRRUST; PMID 15114678, 9442384]
- FOSL2+JUN complex represses transcription of [this gene product] [ExTRI, TRRUST; PMID 15114678, 9442384]
- FOSL2+JUNB complex represses transcription of [this gene product] [ExTRI, TRRUST; PMID 15114678, 9442384]
- FOSL2+JUND complex represses transcription of [this gene product] [ExTRI, TRRUST; PMID 15114678, 9442384]
- FOS+JUN complex represses transcription of [this gene product] [ExTRI, TRRUST; PMID 15114678, 9442384]
- FOS+JUNB complex represses transcription of [this gene product] [ExTRI, TRRUST; PMID 15114678, 9442384]
- FOS+JUND complex represses transcription of [this gene product] [ExTRI, TRRUST; PMID 15114678, 9442384]
- JUN complex represses transcription of [this gene product] [ExTRI, TRRUST; PMID 15114678, 9442384]
- JUNB complex represses transcription of [this gene product] [ExTRI, TRRUST; PMID 15114678, 9442384]
- JUNB+JUND complex represses transcription of [this gene product] [ExTRI, TRRUST; PMID 15114678, 9442384]
- JUND complex represses transcription of [this gene product] [ExTRI, TRRUST; PMID 15114678, 9442384]
- JUN+JUNB complex represses transcription of [this gene product] [ExTRI, TRRUST; PMID 15114678, 9442384]
- JUN+JUND complex represses transcription of [this gene product] [ExTRI, TRRUST; PMID 15114678, 9442384]
- CEBPB (CCAAT/enhancer-binding protein beta) induces transcription of [this gene product] [ExTRI, NTNU.Curated; PMID 9442384]
- JUN (Transcription factor Jun) represses transcription of [this gene product] [RegNetwork, TRED, TRRUST, DoRothEA confidence A; PMID 15114678]
- STAT3 (Signal transducer and activator of transcription 3) induces transcription of [this gene product] [ARACNe-GTEx, DoRothEA-A, ExTRI, GEREDB, HTRI, HTRIdb, NTNU.Curated, RegNetwork, TRED, DoRothEA confidence A; PMID 8668165]
- Transcription factors without a cited paper, each regulates transcription of [this gene product]: CEBPA [PAZAR, RegNetwork, TRED, DoRothEA confidence A]
- Binding partners, no direction known: APOA1 [HPRD, MPPI; PMID 8663389]; CFHR1 [HPRD, MPPI; PMID 8663389]; PRDX4 [InnateDB, IntAct, Lit-BM-17; PMID 21988832]

Intercellular roles and location: ecm, extracellular, intracellular, receptor, secreted
NetPath pathways: Thymic stromal lymphopoietin (TSLP)

Target: LBP
Identifier: P18428
Protein name: Lipopolysaccharide-binding protein